N-(1-deoxy-beta-D-fructopyranos-1-yl)-L-leucine + O2 = (2S)-4-methyl-2-[(E)-{[(2R,3S,4R,5R)-2,3,4,5-tetrahydroxyoxan-2-yl]methylidene}amino]pentanoate + H2O2 + H(+)
Rhea reaction RHEA:77871

Participants:
- N-(1-deoxy-beta-D-fructopyranos-1-yl)-L-leucine [N-(1-deoxy-β-D-fructopyranos-1-yl)-L-leucine betaine]: CHEBI:228155; formula C12H23NO7, charge 0; SMILES CC(C)C[C@H]([NH2+]C[C@@]1(O)OC[C@@H](O)[C@@H](O)[C@@H]1O)C(=O)[O-]
- O2 [dioxygen]: CHEBI:15379; formula O2, charge 0; SMILES O=O
- (2S)-4-methyl-2-[(E)-{[(2R,3S,4R,5R)-2,3,4,5-tetrahydroxyoxan-2-yl]methylidene}amino]pentanoate: CHEBI:228156; formula C12H20NO7, charge -1; SMILES CC(C)C[C@H](/N=C/[C@@]1(O)OC[C@@H](O)[C@@H](O)[C@@H]1O)C(=O)[O-]
- H2O2 [hydrogen peroxide]: CHEBI:16240; formula H2O2, charge 0; SMILES OO
- H(+) [hydron]: CHEBI:15378; formula H, charge 1; SMILES [H+]
Reaction SMILES (left to right): CC(C)C[C@H]([NH2+]C[C@@]1(O)OC[C@@H](O)[C@@H](O)[C@@H]1O)C(=O)[O-].O=O>>CC(C)C[C@H](/N=C/[C@@]1(O)OC[C@@H](O)[C@@H](O)[C@@H]1O)C(=O)[O-].[H]OO[H].[H+]
Status: approved, chemically balanced.
Comment: RHEA:77871 part of RHEA:77867 Published in: Horiuchi, T., Kurokawa, T. and Saito, N. Purification and properties of fructosyl-amino acid oxidase from Corynebacterium sp. 2-4-1. Agr Biol Chem Tokyo 53 (1989) 103–110. DOI: 10.1080/00021369.1989.10869245
Specific form of: an N-(1-deoxy-beta-D-fructopyranos-1-yl)amine + O2 = an (E)-{[(2R,3S,4R,5R)-2,3,4,5-tetrahydroxyoxan-2-yl]methylidene}amine + H2O2 + H(+) (RHEA:77791)

Literature: PMID:14568004, PMID:12506967
